MIBiG BGC0003085: (-)-protubonine B, protubonine C , protubonine D 

Organism: Aspergillus ustus ustus 3.3904  (NCBI taxon 40382)
Biosynthetic class: NRPS, Type I
Locus: JOMC01000033.1, positions 419894-432203. Evidence linking the locus to the compound: Heterologous expression [doi:10.1021/acs.jnatprod.3c00274]
Annotation: completeness complete, quality high, entry pending.

Compounds
(-)-protubonine B: C21H25N3O5, 399.1794 Da; class Tryptophan-derived, Diketopiperazine; SMILES CC(C)C[C@H](N1)C(N2[C@]3([H])N(C(C)=O)C4=CC=CC=C4[C@]3(OC(C)=O)C[C@H]2C1=O)=O; structure evidence: NMR [doi:10.1021/acs.jnatprod.3c00274]
protubonine C : C19H23N3O4, 357.1689 Da; class Tryptophan-derived, Diketopiperazine; SMILES CC(C)C[C@H](N1)C(N2[C@]3([H])NC4=CC=CC=C4[C@]3(OC(C)=O)C[C@H]2C1=O)=O; structure evidence: NMR [doi:10.1021/acs.jnatprod.3c00274]; Mass spectrometry [doi:10.1021/acs.jnatprod.3c00274]
protubonine D : C17H21N3O3, 315.1583 Da; class Tryptophan-derived, Diketopiperazine; SMILES CC(C)C[C@H](N1)C(N2[C@]3([H])NC4=CC=CC=C4[C@]3(O)C[C@H]2C1=O)=O; structure evidence: NMR [doi:10.1021/acs.jnatprod.3c00274]; Mass spectrometry [doi:10.1021/acs.jnatprod.3c00274]

Genes, in cluster order
HK57_00372 (KIA75845.1; 486 aa, + strand): FAD dependent oxidoreductase. predicted role: other
HK57_00373 (KIA75846.1; 470 aa, + strand): hypothetical protein
HK57_00374 (KIA75847.1; 483 aa, + strand): transferase family protein. predicted role: biosynthetic, additional; domains Transferase

References: doi:10.1021/acs.jnatprod.3c00274